6-phospho-beta-glucosidase AscB (ascB, b2716, UniProt P24240)

Organism: Escherichia coli K-12 MG1655
EC: 3.2.1.86
Location: Cytoplasmic
General function: Involved in hydrolase activity, hydrolyzing O-glycosyl compounds
Specific function: Can hydrolyze salicin, cellobiose, and probably arbutin

Pathways:
Glycolysis / Gluconeogenesis (ec00010)

Metabolites:
6-Phospho-beta-D-glucosyl-(1,4)-D-glucose; Arbutin 6-phosphate; b-D-Glucose; beta-D-Glucose 6-phosphate; Cellobiose-6-phosphate; D-Glucose; Glucose 6-phosphate; Hydroquinone; Salicin 6-phosphate; Water

Gene Ontology:
Function: binding; catalytic activity; cation binding; hydrolase activity; hydrolase activity, acting on glycosyl bonds; hydrolase activity, hydrolyzing O-glycosyl compounds; ion binding
Process: carbohydrate metabolic process; metabolic process; primary metabolic process

References:
PMID 9278503, PMID 1630307, PMID 16738553